Phase II - Conjugation of compounds

Organism: Homo sapiens
Source: Reactome R-HSA-156580; GO: xenobiotic metabolic process (GO:0006805)

Part of: Biological oxidations
Sub-pathways:
- Amino Acid conjugation
- Cytosolic sulfonation of small molecules
- Methylation
- Glucuronidation
- Acetylation
- Glutathione conjugation

Phase II of biotransformation is concerned with conjugation, that is using groups from cofactors to react with functional groups present or introduced from phase I on the compound. The enzymes involved are a set of transferases which perform the transfer of the cofactor group to the substrate. The resultant conjugation results in greatly increasing the excretory potential of compounds. Although most conjugations result in pharmacological inactivation or detoxification, some can result in bioactivation. Most of the phase II enzymes are located in the cytosol except UDP-glucuronosyltransferases (UGT), which are microsomal. Phase II reactions are typically much faster than phase I reactions therefore the rate-limiting step for biotransformation of a compound is usually the phase I reaction.
Phase II metabolism can deal with all the products of phase I metabolism, be they reactive (Type I substrate) or unreactive/poorly active (Type II substrate) compounds. With the exception of glutathione, the conjugating species needs to be made chemically reactive after synthesis. The availability of the cofactor in the synthesis may be a rate-limiting factor in some phase II pathways as it may prevent the formation of enough conjugating species to deal with the substrate or it's metabolite. As many substrates and/or their metabolites are chemically reactive, their continued presence may lead to toxicity.
PMID: 11805192

Participating genes (sub-pathways included) (106): ABHD10, ABHD14B, ACSM1, ACSM2A, ACSM2B, ACSM4, ACSM5, AHCY, AKR1A1, AS3MT, BPNT1, BPNT2, CHAC1, CHAC2, CNDP2, COMT, CYP1A2, ESD, GCLC, GCLM, GGCT, GGT1, GGT3P, GGT5, GGT6, GGT7, GLYAT, GLYATL1, GLYATL2, GLYATL3, GSS, GSTA1, GSTA2, GSTA3, GSTA4, GSTA5, GSTK1, GSTM1, GSTM2, GSTM3, GSTM4, GSTM5, GSTO1, GSTO2, GSTP1, GSTT1, GSTT2, GSTT2B, GSTZ1, HEMK2, HPGDS, MAT1A, MAT2A, MAT2B, MGST1, MGST2, MGST3, MTR, MTRR, NAT1, NAT2, NNMT, OPLAH, PODXL2, SLC35D1, SLC35D2, SULT1A1, SULT1A2, SULT1A3, SULT1A4, SULT1B1, SULT1C2, SULT1C4, SULT1E1, SULT2A1, SULT2B1, SULT4A1, SULT6B1, TPMT, TPST1, TPST2, TRMT112, UGDH, UGP2, UGT1A1, UGT1A10, UGT1A3, UGT1A4, UGT1A5, UGT1A6, UGT1A7, UGT1A8, UGT1A9, UGT2A1, UGT2A2, UGT2A3, UGT2B10, UGT2B11, UGT2B15, UGT2B17, UGT2B28, UGT2B4, UGT2B7, UGT3A1, UGT3A2, UXS1